3,4-Dichloro-N-methyl-N-(2-(1-pyrrolidinyl)-cyclohexyl)-benzeneacetamide, (trans)-Isomer
Cyprinus carpio, Comparative Toxicogenomics Database, MeSH D019900

3,4-Dichloro-N-methyl-N-(2-(1-pyrrolidinyl)-cyclohexyl)-benzeneacetamide, (trans)-Isomer results in decreased expression of mRNA:
- CXCR1 (PMID 18977430)
